PLB regulates Nrf2 oxidative signaling pathway in SCC25 cells.Notes: SCC25 cells were treated with 5 μM PLB for 24 hours and the protein samples were subject to quantitative proteomic analysis
Plumbagin suppresses epithelial to mesenchymal transition and stemness via inhibiting Nrf2-mediated signaling pathway in human tongue squamous cell carcinoma cells. Shu-Ting Pan, et al. Drug Des Devel Ther. 2015;9:5511-5551. PMC4599573, F11

PLB regulates Nrf2 oxidative signaling pathway in SCC25 cells.Notes: SCC25 cells were treated with 5 μM PLB for 24 hours and the protein samples were subject to quantitative proteomic analysis. Red indicates upregulation; green indicates downregulation. The intensity of green and red molecule colors indicates the degree of down or upregulation, respectively. Solid arrows indicate direct interaction and dashed arrows indicate indirect interaction.Abbreviations: PLB, plumbagin; UV, ultraviolet.
